A KEGG ortholog group

## Reactions catalysed
* G13073 + H2O <=> G13074 + Sulfate (R07808)
* G09660 + H2O <=> G02632 + Sulfate (R07819)

## Pathways
* Glycosaminoglycan degradation (map00531)
* Metabolic pathways (map01100)
* Lysosome (map04142)

## Modules
* Heparan sulfate degradation (M00078)
* Keratan sulfate degradation (M00079)

## Diseases
* Mucopolysaccharidosis type III (H00130)
* Mucopolysaccharidosis (H00421)

## Functional classification
* Enzymes > 3. Hydrolases > 3.1  Acting on ester bonds > 3.1.6  Sulfuric-ester hydrolases > 3.1.6.14  this ortholog

Name of this ortholog: N-acetylglucosamine-6-sulfatase
KEGG ortholog K01137
Symbol: GNS
EC: 3.1.6.14

## Genes in model organisms
* Homo sapiens (human): GNS
* Mus musculus (house mouse): Gns
* Drosophila melanogaster (fruit fly): CG18278, CG30059
* Rattus norvegicus (rat): Gns
* Danio rerio (zebrafish): gnsb, gnsa

## Cross-references
* GO: 0008449

## References
* Robertson DA et al. A cDNA clone for human glucosamine-6-sulphatase reveals differences between arylsulphatases and non-arylsulphatases. Biochem J 288 ( Pt 2):539-44 (1992) PMID:1463457
